zinc chloride
Bos taurus, Comparative Toxicogenomics Database, MeSH C016837

Interactions in context:
- INS protein promotes the reaction [zinc chloride results in increased uptake of Glucose] (PMID 11340092)
- zinc chloride promotes the reaction [INS protein results in increased uptake of Glucose] (PMID 11340092)
